EC 3.5.1.95: N-malonylurea hydrolase (BRENDA)
Reaction: 3-oxo-3-ureidopropanoate + H2O = malonate + Urea
Class: Hydrolases > Acting on carbon-nitrogen bonds, other than peptide bonds > In linear amides
Synonyms: ureidomalonase
KEGG pathways: Pyrimidine metabolism
MetaCyc pathways: uracil degradation II (oxidative)

Protein in Rhodococcus erythropolis: JCM 3132 [Soong 2002]; JCM3132 [Soong 2001]; studied in [Horinouchi 2012]
Natural substrates and products in Rhodococcus erythropolis: ureidomalonic acid + H2O -> malonate + urea (reaction in oxidative pyrimidine metabolism) [Soong 2001]; ureidomalonic acid + H2O => malonate + urea [Horinouchi 2012]
Substrates and products in Rhodococcus erythropolis: ureidomalonic acid + H2O -> malonate + urea [Soong 2001]
Cloning in Rhodococcus erythropolis: expressed in Escherichia coli [Horinouchi 2012]
Names used in Rhodococcus erythropolis: ureidomalonase [Soong 2001, Horinouchi 2012]

Protein in Rhodococcus erythropolis JCM 3132: JCM 3132 [Soong 2002]; JCM3132 [Soong 2001]; studied in [Horinouchi 2012]
Natural substrates and products in Rhodococcus erythropolis JCM 3132: ureidomalonic acid + H2O => malonate + urea [Horinouchi 2012]
Substrates and products in Rhodococcus erythropolis JCM 3132: ureidomalonic acid + H2O -> malonate + urea [Soong 2001]

References:
[Soong 2002] Soong, C.L.; Ogawa, J.; Sakuradani, E.; Shimizu, S. Barbiturase, a novel zinc-containing amidohydrolase involved in oxidative pyrimidine metabolism (2002), J. Biol. Chem., 277, 7051-7058.
[Soong 2001] Soong, C.L.; Ogawa, J.; Shimizu, S. Novel amidohydrolytic reactions in oxidative pyrimidine metabolism: analysis of the barbiturase reaction and discovery of a novel enzyme, ureidomalonase (2001), Biochem. Biophys. Res. Commun., 286, 222-226.
[Horinouchi 2012] Horinouchi, N.; Soon, C.; Shimizu, S.; Ogawa, J. Oxidative pyrimidine metabolism in Rhodococcus erythropolis useful for valuable nucleoside synthesis: Discovery of a novel amidohydorolase, ureidomalonase (2012), Biocatal. Agricult. Biotechnol., 1, 264-266.